(2E,9E)-octadecadienoyl-CoA (cpd40888) in ModelSEED biochemistry

formula C39H62N7O17P3S, charge -4; SMILES CCCCCCCC/C=C/CCCCC/C=C/C(=O)SCCNC(=O)CCNC(=O)[C@H](O)C(C)(C)COP(=O)([O-])OP(=O)([O-])OC[C@H]1O[C@@H](n2cnc3c(N)ncnc32)[C@H](O)[C@@H]1OP(=O)([O-])[O-]; InChIKey REOYMONHGHULEY-RTEUONABSA-J

Synonyms: (2E,9E)-octadecadienoyl coenzyme A(4-); 3'-phosphonatoadenosine 5'-{3-[(3R)-3-hydroxy-2,2-dimethyl-4-({3-[(2-{[(2E,9E)-octadeca-2,9-dienoyl]sulfanyl}ethyl)amino]-3-oxopropyl}amino)-4-oxobutyl] diphosphate}

ChEBI 77552

Formed in:
- H+ + (9E)-octadec-9-enoyl-CoA + oxidized [electron-transfer flavoprotein] <=> Reduced electron-transferring flavoprotein + (2E,9E)-octadecadienoyl-CoA (rxn52571)
Consumed in:
- FADH2 + (2E,9E)-octadecadienoyl-CoA => FAD + (9E)-octadec-9-enoyl-CoA (rxn51266)